MNXR175820: hydroxymethylfurfural reductase (NADPH) activity

Reaction: 5-hydroxymethylfurfural (MNXM10320) + H(+) (MNXM1) + NADPH (MNXM738702) = NADP(+) (MNXM5) + 2,5-furandimethanol (MNXM9777)
Mass and charge balanced.
Compounds:
- 5-hydroxymethylfurfural (MNXM10320; chebi:412516), C6H6O3, charge 0, SMILES O=CC1=CC=C(CO)O1
- H(+) (MNXM1; mnx:PROTON), H, charge 1, SMILES [H+]
- NADPH (MNXM738702; chebi:57783), C21H26N7O17P3, charge -4, SMILES NC(=O)C1=CN([C@@H]2O[C@H](COP(=O)([O-])OP(=O)([O-])OC[C@H]3O[C@@H](N4C=NC5=C4N=CN=C5N)[C@H](OP(=O)([O-])[O-])[C@@H]3O)[C@@H](O)[C@H]2O)C=CC1
- NADP(+) (MNXM5; chebi:58349), C21H25N7O17P3, charge -3, SMILES NC(=O)C1=CC=C[N+]([C@@H]2O[C@H](COP(=O)([O-])OP(=O)([O-])OC[C@H]3O[C@@H](N4C=NC5=C4N=CN=C5N)[C@H](OP(=O)([O-])[O-])[C@@H]3O)[C@@H](O)[C@H]2O)=C1
- 2,5-furandimethanol (MNXM9777; chebi:59984), C6H8O3, charge 0, SMILES OCC1=CC=C(CO)O1
EC numbers: 1.1.1

The same reaction in each source database:
- MetaCyc RXN-22963: 2,5-bis-hydroxymethylfuran + NADP+ = 5-hydroxymethylfurfural + NADPH + H+
- ModelSEED rxn21093 (hydroxymethylfurfural reductase (NADPH) activity; RXN-10739.c): NADPH + H+ + HMF = NADP + 2,5-Di(hydroxymethyl)furan
